# C1a-C1b:*-C5a:C1d-C1c; C1d-C1c:C5a-*:C1a+C1a+O1a-C1a+C1b+O1a; C5a-C5a:C1d+*-*+C1b:O5a+S2a-O5a+S2a
KEGG reaction class RC03418 (atom-type changes at the reaction centre, the different atoms and the matched atoms)

## Substrate-product pairs
* (S)-3-Hydroxybutanoyl-CoA / 2-Hydroxyisobutanoyl-CoA

## Reactions
* 2-Hydroxyisobutanoyl-CoA <=> (S)-3-Hydroxybutanoyl-CoA (R11334)
